One lipid class (a kind of 2-acylglycero-3-phospho-(1'-glycerol)), from SwissLipids.
SMILES: OC[C@H](O)COP([O-])(=O)OC[C@@H](CO)OC([*])=O

This is 2-acyl-sn-glycero-3-phospho-(1'-sn-glycerol).